Compound: 1-Radyl-2-acetyl-sn-glycero-3-phospholipid
KEGG compound C05218
Also called: 1-Alkyl-2-acetyl-sn-glycero-3-phospholipid; 1-Organyl-2-acetyl-sn-glycero-3-phospholipid

[Properties]
- Formula: C5H9O7PR2

[Reactions]
- 2-Acetyl-1-alkyl-sn-glycero-3-phosphocholine + 1-Organyl-2-lyso-sn-glycero-3-phospholipid <=> 1-Radyl-2-acetyl-sn-glycero-3-phospholipid + 1-Organyl-2-lyso-sn-glycero-3-phosphocholine (R04722, EC 2.3.1.149)

[Comment]
- Generic compound in reaction hierarchy

[Cross-references]
- PubChem: 7618
